Zur regulon
Burkholderia glumae BGR1, RegPrecise 3

Biological process: Zinc homeostasis
Effector: Zinc ion, (Zn2+)
Regulator family: FUR
Regulator locus tag: bglu_1g29530
Regulog: Zur - Burkholderia
Regulator type: Transcription factor
Regulation mode: repressor
Size: 5 genes in 2 operons
Method: comparative genomics reconstruction; positions are relative to the first gene's start codon

Regulated operons:
- zur-znuA-znuC-znuB. Site: GGCTGGATACGTTATATCATCCG at -53 (score 5.5). Genes: zur (bglu_1g29530): Zinc uptake regulation protein Zur; znuA (bglu_1g29540): Zinc ABC transporter, periplasmic-binding protein ZnuA; znuC (bglu_1g29550): Zinc ABC transporter, ATP-binding protein ZnuC; znuB (bglu_1g29560): Zinc ABC transporter, inner membrane permease protein ZnuB.
- omr. Site: AAAATGATACGTTATATCGTGTC at -197 (score 5.9). Genes: omr (bglu_2g16600): Predicted zinc-related TonB-dependent outer membrane transporter.
